(2E,6E)-farnesyl diphosphate = (+)-guaia-6,9-diene + diphosphate
Rhea reaction RHEA:25448

Left side:
- (2E,6E)-farnesyl diphosphate [2-trans,6-trans-farnesyl diphosphate(3−)]: CHEBI:175763; formula C15H25O7P2, charge -3; SMILES CC(C)=CCC/C(C)=C/CC/C(C)=C/COP(=O)([O-])OP(=O)([O-])[O-]
Right side:
- (+)-guaia-6,9-diene: CHEBI:49204; formula C15H24, charge 0; SMILES CC1=CCC(C(C)C)=C[C@H]2[C@@H](C)CC[C@@H]12
- diphosphate [diphosphate(3−)]: CHEBI:33019; formula HO7P2, charge -3; SMILES O=P([O-])([O-])OP(=O)([O-])O
Reaction SMILES (left to right): CC(C)=CCC/C(C)=C/CC/C(C)=C/COP(=O)([O-])OP(=O)([O-])[O-]>>[H][C@@]12CC[C@H](C)[C@]1([H])C=C(C(C)C)CC=C2C.O=P([O-])([O-])OP(=O)([O-])O
Status: approved, chemically balanced.
Cross-references: MetaCyc RXN-8557

Enzymes curated in Swiss-Prot (1 proteins, 1 organisms):
- Abies grandis (Grand fir) (Pinus grandis): ag4, Delta-selinene synthase (O64404; experimental; PMID:9442047)

Literature: PMID:9442047
